Class: transporter

Ligands:
compound 6b [PMID: 22749870] (inhibitor, inhibition; pIC50 7.1; human; PMID 22749870)

Target: DMT1
Family: SLC11 family of proton-coupled metal ion transporters
Genes: human SLC11A2; mouse Slc11a2; rat Slc11a2